MNXR132973: protein-glutamine gamma-glutamyltransferase

Reaction: Benzyloxycarbonyl-Gln-Gly (MNXM164584) + N,N-dimethyl-1,4-phenylenediamine (MNXM3664) = NH4(+) (MNXM729302) + Protein N5-alkylglutamine (MNXM732494)
Not balanced or not checked.
EC numbers: 2.3.2.13 (protein-glutamine gamma-glutamyltransferase)

The same reaction in each source database:
- SABIO-RK 6828: N,N-Dimethyl-1,4-phenylenediamine + Benzyloxycarbonyl-Gln-Gly = NH3 + Protein N5-alkylglutamine
